A KEGG ortholog group

[Pathways]
  Virion - Orthopoxvirus (map03268)

Name of this ortholog: Poxviridae virion membrane protein A14
KEGG ortholog K25969
Symbol: A14L
